Reaction: 2'-deoxyuridine 5'-diphosphate:oxidized-thioredoxin 2'-oxidoreductase
KEGG reaction R02018

Equation:
dUDP + Thioredoxin disulfide + H2O <=> Thioredoxin + UDP

Compounds:
H2O (C00001, H2O)
UDP (C00015, C9H14N2O12P2)
Thioredoxin (C00342, C10H14N4O4S2R4)
Thioredoxin disulfide (C00343, C10H12N4O4S2R4)
dUDP (C01346, C9H14N2O11P2)

Substrate-product pairs:
Thioredoxin / Thioredoxin disulfide (RC00013)
UDP / dUDP (RC00613)

Pathways:
Pyrimidine metabolism (map00240)
Metabolic pathways (map01100)
Nucleotide metabolism (map01232)

Modules:
Deoxyribonucleotide biosynthesis, ADP/GDP/CDP/UDP => dATP/dGTP/dCTP/dUTP (M00053)
Pyrimidine deoxyribonucleotide biosynthesis, UDP => dTTP (M00938)

Enzymes:
ribonucleoside-diphosphate reductase (EC 1.17.4.1)

Orthologs:
ribonucleoside-diphosphate reductase alpha chain (nrdA, nrdE, K00525): E. coli nrdA, nrdE
ribonucleoside-diphosphate reductase beta chain (nrdB, nrdF, K00526): E. coli nrdB, nrdF
ribonucleoside-diphosphate reductase subunit M1 (RRM1, K10807): human RRM1; budding yeast RNR1, RNR3; Arabidopsis RNR1
ribonucleoside-diphosphate reductase subunit M2 (RRM2, K10808): human RRM2B, RRM2; budding yeast RNR4, RNR2; Arabidopsis RNR2A, TSO2

Cross-references:
RHEA: 28029
